Glutamate metabolism in Escherichia coli IAI39
Subsystem of iECIAI39_1322, a genome-scale metabolic model of Escherichia coli IAI39. It holds 1 reaction and 2 genes.

- 2-Oxoglutarate + L-Glutamine + H+ + Nicotinamide adenine dinucleotide phosphate - reduced → 2 L-Glutamate + Nicotinamide adenine dinucleotide phosphate in the cytosol. Glutamate synthase (NADPH) (EC 1.4.1.13), encoded by gltB and gltD.